2-dehydro-3-deoxy-D-gluconate degradation in Thermus thermophilus (strain ATCC 27634 / DSM 579 / HB8)

Class: Carbohydrate acid metabolism

Sub-pathway: D-glyceraldehyde 3-phosphate and pyruvate from 2-dehydro-3-deoxy-D-gluconate
Step 1 of 2: 2-dehydro-3-deoxygluconokinase, gene kdgK (TTHB079), UniProt Q53W83, EC 2.7.1.45
  2-dehydro-3-deoxy-D-gluconate + ATP = 2-dehydro-3-deoxy-6-phospho-D-gluconate + ADP + H(+) [RHEA:14797] PMID:15210349
